A lipid-related gene of Macaca mulatta (LIPID MAPS Proteome Database).

Together, these records describe B4GALT5, UDP-Gal:betaGlcNAc beta 1,4- galactosyltransferase, polypeptide 5 (Macaca mulatta).